MNXR129641: serine-type D-Ala-D-Ala carboxypeptidase

Reaction: D-alanine + Nalpha-(beta-1,4-acetylglucosaminyl-N-acteylmuramyl-L-alanyl-D-isoglutaminyl)-Nepsilon-(D-isoasparaginyl)-L-lysyl-D-Ala = Nalpha-(beta-1,4 acetylglucosaminyl-N-acetylmuramyl-L-alanyl-D-isoglutaminyl)-Nepsilon-(D-isoasparaginyl)L-Lys-D-Ala-D-Ala + H2O
Not balanced or not checked.
Compounds:
- D-alanine (MNXM1105731; chebi:57416), C3H7NO2, charge 0, SMILES C[C@@H]([NH3+])C(=O)[O-]
- Nalpha-(beta-1,4-acetylglucosaminyl-N-acteylmuramyl-L-alanyl-D-isoglutaminyl)-Nepsilon-(D-isoasparaginyl)-L-lysyl-D-Ala (MNXM168661; sabiorkM:25170)
- Nalpha-(beta-1,4 acetylglucosaminyl-N-acetylmuramyl-L-alanyl-D-isoglutaminyl)-Nepsilon-(D-isoasparaginyl)L-Lys-D-Ala-D-Ala (MNXM168660; sabiorkM:25207)
- H2O (WATER; mnx:WATER), H2O, charge 0, SMILES [H]O[H]
EC numbers: 3.4.16.4 (serine-type D-Ala-D-Ala carboxypeptidase)

The same reaction in each source database:
- SABIO-RK 10354: H2O + Nalpha-(beta-1,4 acetylglucosaminyl-N-acetylmuramyl-L-alanyl-D-isoglutaminyl)-Nepsilon-(D-isoasparaginyl)L-Lys-D-Ala-D-Ala = D-Alanine + Nalpha-(beta-1,4-acetylglucosaminyl-N-acteylmuramyl-L-alanyl-D-isoglutaminyl)-Nepsilon-(D-isoasparaginyl)-L-lysyl-D-Ala
